3-hydroxyquinaldate biosynthesis (MetaCyc pathway; reactions matched in BKMS-react)

1. ATP + L-tryptophan + holo-[L-tryptophyl-carrier protein] = AMP + diphosphate + L-tryptophyl-[L-tryptophyl-carrier protein]
   enzyme: L-tryptophan-[L-tryptophyl-carrier protein] ligase (EC 6.2.1.73)
   note: natural substrates, protein
   ids: MetaCyc RXN-17146; BRENDA BR53320
2. (R)-beta-hydroxy-L-kynurenine + 2-oxoglutarate = (3R)-4-(2-aminophenyl)-3-hydroxy-2,4-dioxobutanoate + L-glutamate
   enzyme:  (EC 2.6.1)
   note: natural substrates
   ids: MetaCyc RXN-17142
3. 3-hydroxyquinaldate + H2O + NADP+ = 3-hydroxykynurenate + NADPH + H+
   enzyme:  (EC 1.17.1)
   note: natural substrates
   ids: MetaCyc RXN-17143
4. L-tryptophyl-[L-tryptophyl-carrier protein] + dioxygen + NADPH + H+ = (S)-beta-hydroxy-L-tryptophyl-[L-tryptophyl-carrier protein] + NADP+ + H2O
   enzyme:  (EC 1.14.13)
   note: natural substrates, protein
   ids: MetaCyc RXN-17147
5. (S)-beta-hydroxy-L-tryptophan + dioxygen = (R)-N-formyl-beta-hydroxy-L-kynurenine
   enzyme:  (EC 1.13.11)
   note: natural substrates
   ids: MetaCyc RXN-17149
6. (3R)-4-(2-aminophenyl)-3-hydroxy-2,4-dioxobutanoate = 3-hydroxykynurenate + H2O
   enzyme: no enzyme assigned
   note: natural substrates
   ids: MetaCyc RXN-17151
7. (S)-beta-hydroxy-L-tryptophyl-[L-tryptophyl-carrier protein] + H2O = (S)-beta-hydroxy-L-tryptophan + holo-[L-tryptophyl-carrier protein] + H+
   enzyme:  (EC 3.1.2)
   note: natural substrates, protein
   ids: MetaCyc RXN-17148
8. (R)-N-formyl-beta-hydroxy-L-kynurenine + H2O = (R)-beta-hydroxy-L-kynurenine + formate + H+
   enzyme: arylformamidase (EC 3.5.1.9) [Homo sapiens AFMID; Mus musculus Afmid; Saccharomyces cerevisiae S288C BNA7]
   note: natural substrates
   ids: MetaCyc RXN-17150
Gene names in square brackets are Swiss-Prot proteins with that EC number.